EC 1.13.11.51: 9-cis-epoxycarotenoid dioxygenase (BRENDA) (part 1 of 3)
Reaction: 9'-cis-neoxanthin + O2 = 2-cis,4-trans-xanthoxin + (3S,5R,6R)-5,6-dihydroxy-6,7-didehydro-5,6-dihydro-12'-apo-beta-caroten-12'-al
Class: Oxidoreductases > Acting on single donors with incorporation of molecular oxygen (oxygenases) > With incorporation of two atoms of oxygen
Synonyms: 9,10[9',10']carotenoid cleavage dioxygenase, 9-cis epoxycarotenoid dioxygenase, 9-cis-epoxcarotenoid dioxygenase, 9-cis-epoxicarotenoid dioxygenase, 9-cis-epoxycarotenoid dioxygenase, 9-cis-epoxycarotenoid dioxygenase 3, 9-cis-epoxycarotenoid dioxygenase 6, 9-cis-epoxycarotenoid dioxygenase1, 9-cis-epoxycarotenoid dioxygenase4, 9-cis-epoxycarotenoid dioxygenases, AtCCD1, AtNCED3, B-diox-II, carotenoid cleavage dioxygenase, carotenoid cleavage dioxygenase 1, CCD, CCD1, CCD7, CCD8, CitNCED2, CitNCED3, CMNCED1, CsNCED1, CsNCED2, DHN2, DKNCED1, LeNCED1, LeNCED2, LsNCED1, LsNCED2, LsNCED3, LsNCED4, NCED, NCED 3, NCED1, NCED2, NCED2A, NCED2B, NCED2D, NCED3, NCED4, NCED5, NCED6, NCED9, nine-cis-epoxy dioxygenase, nine-cis-epoxycarotenoid dioxygenase, nine-cis-epoxycarotenoid dioxygenase 3, NosCCD, Nostoc carotenoid cleavage dioxygenase, NSC1, NSC2, NSC3, PpNCED1, PpNCED2, putative carotenoid cleavage dioxygenase, PvNCED1, SgNCED1, STO1, VP14, VP14 epoxy-carotenoid dioxygenase, VP14 protein, VuNCED1 protein, VvNCED1
KEGG pathways: Biosynthesis of secondary metabolites; Carotenoid biosynthesis
MetaCyc pathways: abscisic acid biosynthesis

Protein in Arabidopsis thaliana: studied in [Schwartz 2001, Ruggiero 2004, Guerrini 2005, Schmidt 2006, Lefebvre 2006, Boyd 2009, Floss 2009, Woo 2011]; NCED2 (O49505), NCED5 (Q9C6Z1), NCED9 (Q9M9F5) (NCED2 (O49505): 9-cis-epoxycarotenoid dioxygenase NCED2, chloroplastic, precursor) [Toh 2008]; NCED3 (Q9LRR7) [Endo 2008, Cheng 2009]; gene NCED6 [Martinez-Andujar 2011]
Natural substrates and products in Arabidopsis thaliana: key enzyme in the abscisic acid biosynthetic pathway [Ruggiero 2004]; different mutants: mutations in genes involved in the ethylene signal transduction pathway and a mutation at the start of exon 2 [Cheng 2009]
Substrates and products in Arabidopsis thaliana: 9'-cis-neoxanthin + O2 -> 5,6-epoxy-3-hydroxy-12'-apo-beta-caroten-12'-al + 3,5-dihydroxy-6,7-didehydro-12'-apo-beta-caroten-12'-al + ? [Schwartz 2001]; 9-cis-violaxanthin + O2 -> 5,6-epoxy-3-hydroxy-12'-apo-beta-caroten-12'-al + 5,6-epoxy-3-hydroxy-9-apo-beta-caroten-9-one + ? [Schwartz 2001]; all-trans-violaxanthin + O2 -> 4,9-dimethyldodeca-2,4,6,8,10-pentaene-1,12-dial + ? [Schwartz 2001]; beta,beta-carotene + O2 -> 4,9-dimethyldodeca-2,4,6,8,10-pentaene-1,12-dial + 3-hydroxy-9-apo-beta-caroten-9-one + ? [Schwartz 2001]; lutein + O2 -> 4,9-dimethyldodeca-2,4,6,8,10-pentaene-1,12-dial + ? [Schwartz 2001]; zeaxanthin + O2 -> 4,9-dimethyldodeca-2,4,6,8,10-pentaene-1,12-dial + ? [Schwartz 2001]; beta-apo-8'-carotenal + O2 -> beta-ionone + ? [Schmidt 2006]; beta-carotene + O2 -> ? [Schmidt 2006]; zeaxanthin + O2 -> ? [Schmidt 2006]; 9'-cis-neoxanthin + O2 -> 2-cis,4-trans-xanthoxin + (3S,5R,6R)-5,6-dihydroxy-6,7-didehydro-5,6-dihydro-12'-apo-beta-caroten-12'-al [Lefebvre 2006]; 9-cis-violaxanthin + O2 -> 2-cis,4-trans-xanthoxin + (3S,5R,6S)-5,6-epoxy-3-hydroxy-5,6-dihydro-12'-apo-beta-caroten-12'-al [Lefebvre 2006]; 9-cis-neoxanthin + O2 -> xanthoxin + ? (assay at pH 6.7, 22°C, 20 min, reaction stopped by adding 50 microl of 25% Triton X-100) [Boyd 2009]; 9'-cis neoxanthin + O2 -> xanthoxin + ? [Floss 2009]; 9-cis violaxanthin + O2 -> 2-cis,4-trans-xanthoxin + ? [Floss 2009]; beta-carotene + O2 -> strigolactone + ? (two cleavage steps by CCD7 and CCD8) [Floss 2009]
Activators (+) in Arabidopsis thaliana: 2.4fold enhanced expression in Arabidopsis thaliana mutant ein2 with altered gene expression of the ethylene signal transduction pathway [Cheng 2009]
Inhibitors (-) in Arabidopsis thaliana: (1R,3S,6R)-(3'Z)-1,5,5-trimethyl-6-(3'-methyl-5'-(phenylamino)-pent-3'-en-1'-ynyl)-7-oxabicyclo[4.1.0]heptan-3-ol (1 mM, complete inhibition of enzyme activity) [Boyd 2009]; (1R,3S,6R)-(3'Z)-1,5,5-trimethyl-6-(3'-methyl-5'-(phenylthio)-pent-3'-en-1'-ynyl)-7-oxa-bicyclo[4.1.0]heptan-3-ol (1 mM, complete inhibition of enzyme activity) [Boyd 2009]; (1R,4R,6R)-(3'Z)-1-(5'-(ethylthio)-3'-methylpent-3'-en-1'-ynyl)-2,2,6-trimethylcyclohexane-1,4-diol (1 mM, about 25% inhibition of enzyme activity) [Boyd 2009]; (1S,4R,6R)-(3'Z)-1-(5'-(ethylthio)-3'-methylpent-3'-en-1'-ynyl)-2,2,6-trimethylcyclohexane-1,4-diol (1 mM, about 65% inhibition of enzyme activity) [Boyd 2009]; (2Z,4E)-5-(1'-hydroxy-2',2',6'-trimethyl-4'-oxocyclohexyl)-3-methylpenta-2,4-dienyl 2-(thiophen-2''-yl)acetate (1 mM, about 70% inhibition of enzyme activity) [Boyd 2009]; (4R,5S)-(3'Z)-4-(5'-(ethylthio)-3'-methylpent-3'-en-1'-ynyl)-4-hydroxy-3,3,5-trimethylcyclohexanone (1 mM, complete inhibition of enzyme activity) [Boyd 2009]; (4S,5R)-(3'Z)-4-(5'-(ethylthio)-3'-methylpent-3'-en-1'-ynyl)-4-hydroxy-3,3,5-trimethylcyclohexanone (1 mM, about 55% inhibition of enzyme activity) [Boyd 2009]; (4S,5R/4R,5S)-(3'Z)-4-(5'-(ethylthio)-3'-methylpent-3'-en-1'-ynyl)-4-hydroxy-3,3,5-trimethylcyclohexanone (1 mM, 75% inhibition of enzyme activity) [Boyd 2009]; abamine (1 mM, about 70% inhibition of enzyme activity) [Boyd 2009]; abamine SG (1 mM, about 80% inhibition of enzyme activity) [Boyd 2009]; identification of the lenc1, i.e. low expression of NCED3 1, mutation, the mutant shows lower AtNCED3 promoter activity after dehydration treatment compared to the wild-type. The lenc1 mutant is hypersensitive to methyl viologen, LiCl, NaCl, and high light [Woo 2011]
KM in Arabidopsis thaliana: 0.024 mM for 9-cis-neoxanthin [Boyd 2009]
Function in Arabidopsis thaliana: malfunction (the lenc1, i.e. for low expression of NCED3 1, mutant shows reduced AtNCED3 promoter activity after dehydration treatment compared to the wild-type. The lenc1 mutation is recessive and is located on chromosome 4. Both the AtNCED3 transcripts and endogenous abscisic acid levels in lenc1 mutant plants are less abundant than in wild-type plants under dehydration treatments. The mutant is hypersensitive to methyl viologen, LiCl, NaCl and high light, phenotype, overview) [Woo 2011]; metabolism (9-cis-epoxycarotenoid dioxygenase 3 is a key enzyme in abscisic acid biosynthesis) [Woo 2011]; metabolism (the 9-cis-epoxycarotenoid dioxygenase 3 is a key gene in abscisic acid biosynthesis) [Woo 2011]; AtNCED3 expression in lenc1 might affect ABA production in response to dehydration [Woo 2011]; physiological function (NCED3 is the rate-limiting enzyme responsible for abscisic acid biosynthesis under osmotic stress, regulatory mechanisms of NCED3 expression, overview) [Woo 2011]; metabolism (9-cis-epoxycarotenoid dioxygenase 6 is a rate-limiting enzyme in abscisic acid biosynthesis) [Martinez-Andujar 2011]; induction of 9-cis-epoxycarotenoid dioxygenase in Arabidopsis thaliana seeds enhances seed dormancy, inducing expression of NCED6 during seed development suppresses vivipary, precocious germination of developing seeds [Martinez-Andujar 2011]
Expression in Arabidopsis thaliana: identification of the lenc1, i.e. low expression of NCED3 1, mutation, the mutant shows lower AtNCED3 promoter activity after dehydration treatment compared to the wild-type. The lenc1 mutant is hypersensitive to methyl viologen, LiCl, NaCl, and high light [Woo 2011]
Localisation in Arabidopsis thaliana: cytosol (CCD1) [Floss 2009]; plastid (CCDI, CCD7) [Floss 2009]
Source tissue in Arabidopsis thaliana: embryo [Lefebvre 2006]; endosperm [Lefebvre 2006]; seed (imbibed. NCED2 plays a minor role in high temperature-induced abscisic acid synthesis and germination inhibition) [Toh 2008]; seed (imbibed. NCED5 plays a minor role in high temperature-induced abscisic acid synthesis and germination inhibition) [Toh 2008]; seed (imbibed. NCED9 plays a major role in high temperature-induced abscisic acid synthesis and germination inhibition) [Toh 2008]; vascular tissue (drought-induced expression of AtNCED3 is restricted to the vascular parenchyma cells) [Endo 2008]; seedling [Cheng 2009, Woo 2011]; rosette leaf [Woo 2011]; seed [Martinez-Andujar 2011]
Variants in Arabidopsis thaliana: a homology model by apocarotenoid-15,15'-oxygenase, EC 1.14.99.n1, is used [Boyd 2009]; identification of the lenc1, i.e. low expression of NCED3 1, mutation, the mutant shows lower AtNCED3 promoter activity after dehydration treatment compared to the wild-type, the lenc1 mutation is recessive and is located on chromosome 4, phenotype, overview. The lenc1 mutant is hypersensitive to methyl viologen, LiCl, NaCl, and high light. The aerial part of lenc1 looses water faster than wild-type possibly due to a larger stomata opening [Woo 2011]; identification, expression analysis and phenotype of the lenc1 mutant, i.e. low expression of NCED3 1, mutation, developmental phenotypes of lenc1 mutant, overview. The mutant shows lower AtNCED3 promoter activity after dehydration treatment compared to the wild-type, the lenc1 mutation is recessive and is located on chromosome 4, phenotype, overview. The lenc1 mutant is hypersensitive to methyl viologen, LiCl, NaCl, and high light. The aerial part of lenc1 looses water faster than wild-type possibly due to a larger stomata opening [Woo 2011]; induction of 9-cis-epoxycarotenoid dioxygenase in Arabidopsis thaliana seeds enhances seed dormancy. Development of transgenic plants, which permit conditional expression of gene NCED6 using the ecdysone receptor-based plant gene switch system and the ligand methoxyfenozide. Induction of NCED6 during imbibition increased ABA levels more than 20fold and is sufficient to prevent seed germination [Martinez-Andujar 2011]
pH optimum in Arabidopsis thaliana: 6.7 (assay at) [Boyd 2009]
Temperature optimum in Arabidopsis thaliana: 22 °C (assay at) [Boyd 2009]
Cloning in Arabidopsis thaliana: expression in Escherichia coli as a fusion to glutathione S-transferase [Schwartz 2001]; expressed in Escherichia coli JM109 cells [Schmidt 2006]; expression in Escherichia coli BL21 [Boyd 2009]; NCED3 quantitative RT-PCR expression analysis [Woo 2011]; quantitative RT-PCR expression analysis of wild-type enzyme and lenc1 mutant, overview [Woo 2011]; gene NCED6, transgenic expression in Arabidopsis thaliana by Agrobacterium tumefaciens transfection method, expression analysis [Martinez-Andujar 2011]
Purification in Arabidopsis thaliana: glutathione sepharose 4 fast flow resin [Boyd 2009]
Names used in Arabidopsis thaliana: AtCCD1 [Schwartz 2001, Schmidt 2006, Floss 2009]; 9-cis-epoxicarotenoid dioxygenase [Ruggiero 2004]; STO1 [Ruggiero 2004]; 9-cis epoxycarotenoid dioxygenase [Guerrini 2005]; NCED [Guerrini 2005, Lefebvre 2006, Boyd 2009]; NCED2 [Toh 2008]; NCED5 [Toh 2008]; NCED9 [Toh 2008]; 9-cis-epoxycarotenoid dioxygenase 3 [Endo 2008, Woo 2011]; AtNCED3 [Endo 2008, Boyd 2009, Woo 2011]; 9-cis-epoxycarotenoid dioxygenase (key enzyme of abscisic acid biosynthesis) [Boyd 2009]; 9-cis-epoxycarotenoid dioxygenase 3 (involved in abscisic acid biosynthesis) [Cheng 2009]; NCED 3 [Cheng 2009]; nine-cis-epoxycarotenoid dioxygenase 3 [Cheng 2009]; carotenoid cleavage dioxygenase 1 [Floss 2009]; CCD1 [Floss 2009]; CCD7 [Floss 2009]; CCD8 [Floss 2009]; NCED (involved in abscisic acid biosynthesis) [Floss 2009]; NCED3 [Woo 2011]; 9-cis-epoxycarotenoid dioxygenase 6 [Martinez-Andujar 2011]; NCED6 [Martinez-Andujar 2011]

Protein in Solanum lycopersicum: studied in [Thompson 2000a, Awan 2017]; cv. Ailsa Craig [Thompson 2000b]; NCED1 (O24023) [Guerrini 2005]; NCED2 (C5H805), NCED1 (O24023) [Zhang 2009b]; gene SlNCED1 [Sun 2012]; HCAR (O23023) (cultivar Ailsa Craig) [Martinez-Andujar 2020]
Natural substrates and products in Solanum lycopersicum: key regulatory enzyme in abscisic acid biosynthesis in leaves [Thompson 2000a]
Activators (+) in Solanum lycopersicum: abscisic acid (treatment with exogenous abscisic acid at the mature green state increased abscisic acid content, promotes fruit ripening) [Zhang 2009b]
Inhibitors (-) in Solanum lycopersicum: nordihydroguaiaretic acid (treatment at the mature green state decreased abscisic acid content, delays fruit ripening; treatment at the mature green state decreased abscisic acid content, delays fruit ripening) [Zhang 2009b]; (2E)-3-(3,4-dimethoxyphenyl)-N-hydroxyprop-2-enamide (11% inhibition at 0.1 mM) [Awan 2017]; 2-(1,3-benzodioxol-5-yl)-N-(4-fluorobenzyl)-N-hydroxyacetamide (33% inhibition at 0.1 mM) [Awan 2017]; 2-(3,4-dihydroxyphenyl)-N-(4-fluorobenzyl)-N-hydroxyacetamide (4% inhibition at 0.1 mM) [Awan 2017]; 2-(3,4-dimethoxyphenyl)-N-(4-fluorobenzyl)-N-hydroxyacetamide (18% inhibition at 0.1 mM) [Awan 2017]; abamine (20% inhibition at 0.1 mM) [Awan 2017]; N-(4-fluorobenzyl)-N-hydroxy-2-(4-hydroxyphenyl)acetamide (29% inhibition at 0.1 mM) [Awan 2017]; N-(4-fluorobenzyl)-N-hydroxy-2-(4-methoxyphenyl)acetamide (33% inhibition at 0.1 mM) [Awan 2017]; N-(4-fluorobenzyl)-N-hydroxy-3-(4-methoxyphenyl)propanamide (24% inhibition at 0.1 mM) [Awan 2017]; N-(4-fluorobenzyl)-N-hydroxy-N'-(4-methoxybenzyl)butanediamide (13% inhibition at 0.1 mM) [Awan 2017]; N-benzyl-2-(3,4-dimethoxyphenyl)-N-hydroxyacetamide (8% inhibition at 0.1 mM) [Awan 2017]; N-benzyl-3-(3,4-dimethoxyphenyl)-N-hydroxypropanamide (40% inhibition at 0.1 mM) [Awan 2017]; N-benzyl-N-hydroxy-2-(4-hydroxyphenyl)acetamide (27% inhibition at 0.1 mM) [Awan 2017]
Function in Solanum lycopersicum: malfunction (suppression of 9-cis-epoxycarotenoid dioxygenase alters fruit texture in transgenic tomato. Significant reduction in 9-cis-epoxycarotenoid dioxygenase activity leads to a downregulation in the transcription of genes encoding major cell wall catabolic enzymes, specifically polygalacturonase, pectin methyl esterase, beta-galactosidase precursor mRNA, xyloglucan endotransglycosylase, endo-1,4-beta cellulose, and expansin resulting in an increased accumulation of pectin during ripening and thus to significant extension of the shelf life to 15 to 29 d compared with a shelf life of only 7 d for the control fruit and an enhancement of fruit firmness at the mature stage by 30% to 45%, phenotypes, overview) [Sun 2012]; metabolism (9-cis-epoxycarotenoid dioxygenase is a key enzyme in abscisic acid biosynthesis) [Sun 2012]; physiological function (isoform NCED1 overexpression limits root and shoot biomass accumulation, which was correlated with decreased leaf gas exchange. In salinized plants, NCED1 overexpression reduces the percentage loss in shoot and root biomass accumulation, leading to a greater total root length than wild type. Under salinity, isoform NCED1 overexpression prevents the induction of genes involved in abscisic acid metabolism and gibberellin and auxin deactivation) [Martinez-Andujar 2020]
Source tissue in Solanum lycopersicum: leaf (during drought stress, NCED mRNA increrases. NCED mRNA has a diurnal cycle coincident with the light/dark transition) [Thompson 2000b]; root (during drought stress, NCED mRNA increrases) [Thompson 2000b]; fruit [Sun 2012]
Variants in Solanum lycopersicum: fruit-specific suppression of gene SlNCED1, avoid the pleiotropic phenotypes associated with abscisic acid deficiency, using fruit-specific E8 promoter in RNAi constructs, abscisic acid accumulation and SlNCED1 transcript levels in the transgenic fruit are downregulated to between 20% and 50% of the levels measured in the control fruit. Significant reduction in 9-cis-epoxycarotenoid dioxygenase activity leads to a downregulation in the transcription of genes encoding major cell wall catabolic enzymes, specifically polygalacturonase, pectin methyl esterase, beta-galactosidase precursor mRNA, xyloglucan endotransglycosylase, endo-1,4-beta cellulose, and expansin resulting in an increased accumulation of pectin during ripening and thus to significant extension of the shelf life to 15 to 29 d compared with a shelf life of only 7 d for the control fruit and an enhancement of fruit firmness at the mature stage by 30% to 45% [Sun 2012]
Cloning in Solanum lycopersicum: creation of transgenic tobacco plants in which expression of the LeNCED1 coding region is under tetracycline-inducible control. Transgenic tomato plants are also produced containing the leNCED1 coding region under the control of one of two strong constitutive promoters, either the doubly enhanced CaMV 35S promoter or the chimaeric/super-promoter [Thompson 2000a]; gene SlNCED1, real-time quantitative reverse transcription, phylogenetic tree [Sun 2012]; expressed in Nicotiana tabacum seed [Awan 2017]
Names used in Solanum lycopersicum: LeNCED1 [Thompson 2000a, Zhang 2009b]; NCED [Thompson 2000b, Guerrini 2005, Zhang 2009b]; 9-cis epoxycarotenoid dioxygenase [Guerrini 2005]; 9-cis-epoxcarotenoid dioxygenase (key enzyme in abscisic acid biosynthesis and in fruit ripening) [Zhang 2009b]; LeNCED2 [Zhang 2009b]; NCED1 [Awan 2017, Martinez-Andujar 2020]

Protein in Triticum aestivum: M1GDS4 [Zhang 2014a]; A0A0M4UGS6, A0A1B3B582, A0A1B3B5A6 (cv. AC Domain; A0A0M4UGS6: NCED2; cv. AC Domain; A0A1B3B582: cv. AC Domain; A0A1B3B5A6: cv. AC Domain) [Son 2016]
Natural substrates and products in Triticum aestivum: a 9-cis-epoxycarotenoid + O2 -> 2-cis,4-trans-xanthoxin + a 12'-apo-carotenal [Son 2016]
Function in Triticum aestivum: physiological function (heterologous expression in Nicotiana tabacum significantly improves its drought tolerance. Under drought treatment, NCED1-overexpressing tobacco plants exhibit higher germination rate, higher relative water content, content of soluble sugars and of abscisic acid when compared with the wild type plants) [Zhang 2014a]; malfunction (similar rate of transpirational water loss between the wild-type and mutant TaNCED2A-OE, cyp707a1/cyp707a2 and TaCYP707A1B-C lines during the entire period of dehydration) [Son 2016]; metabolism (biosynthesis and catabolism of abscisic acid (ABA) in plants are primarily regulated by 9-cis-epoxycarotenoid dioxygenases (NCEDs) and ABA 8'-hydroxylase (ABA8'OH, EC 1.14.13.93), respectively) [Son 2016]; physiological function (role of NCEDs in regulating plant response to environmental stresses) [Son 2016]
Expression in Triticum aestivum: up-regulated (expression is upregulated by low temperature, drought, NaCl, and abscisic acid) [Zhang 2014a]
Source tissue in Triticum aestivum: leaf (highest amount of transcripts found) [Zhang 2014a]; root [Zhang 2014a]; stem [Zhang 2014a]; tissue-specific expression pattern analysis of NCEDs isozymes [Son 2016]; tissue-specific expression pattern analysis of NCEDs isozymes, comparision of expression of TaNCED2 and TaCYP707A1 in dormant and non-dormant wheat seeds [Son 2016]; tissue-specific expression pattern analysis of NCEDs isozymes, spatiotemporal expression of TaNCED2, overview. Comparision of expression of TaNCED2 and TaCYP707A1 in dormant and non-dormant wheat seeds [Son 2016]; seed [Son 2016]; seedling (two-weeks-old) [Son 2016]; silique [Son 2016]
Subunits in Triticum aestivum: x * 66000, SDS-PAGE, His-tagged recombinant protein [Zhang 2014a]
Cloning in Triticum aestivum: expression in Escherichia coli [Zhang 2014a]; gene NCED2, DNA and amino acid sequence determination and analysis, cloning from seedlings, sequence comparisons and phylogenetic analysis, expression analysis, quantitative and semiquantitative real-time and RT-PCR expression analysis [Son 2016]; gene NCED2A, DNA and amino acid sequence determination and analysis, cloning from seedlings, sequence comparisons and phylogenetic analysis, expression analysis, quantitative and semiquantitative real-time and RT-PCR expression analysis, recombinant expressionin tramsgemic Arabidopsis thaliana plants using the transformtaion method with Agrobacterium tumefaciens strain AGL1 harboring the CaMV35S::TaNCED2A construct [Son 2016]; gene NCED2B, DNA and amino acid sequence determination and analysis, cloning from seedlings, sequence comparisons and phylogenetic analysis, expression analysis, quantitative and semiquantitative real-time and RT-PCR expression analysis [Son 2016]; gene NCED2D, DNA and amino acid sequence determination and analysis, cloning from seedlings, sequence comparisons and phylogenetic analysis, expression analysis, quantitative and semiquantitative real-time and RT-PCR expression analysis [Son 2016]
Names used in Triticum aestivum: NCED1 [Zhang 2014a]; 9-cis-epoxycarotenoid dioxygenase [Son 2016]; NCED [Son 2016]; NCED2 [Son 2016]; NCED2A [Son 2016]; NCED2B [Son 2016]; NCED2D [Son 2016]

Protein in Zea mays: recombinant [Schwartz 2003]; studied in [Tan 2001]; VP14 (O24592) [Tan 1997, Schwartz 1997, Guerrini 2005]
Natural substrates and products in Zea mays: enzyme is involved in abscisic acid pathway [Schwartz 2003]; the oxidative cleavage of 9-cis epoxy-carotenoids is the first commited step and key regulatory step in the abscisic acid biosynthesis [Tan 2001]; the enzyme functions in root and leaf in abscisic acid synthesis [Tan 1997]
Substrates and products in Zea mays: 9'-cis-neoxanthin + O2 -> ? [Schwartz 2003]; 9-cis-8'R-luteoxanthin + O2 -> ? [Schwartz 2003]; 9-cis-8'S-luteoxanthin + O2 -> ? [Schwartz 2003]; 9-cis-antheraxanthin + O2 -> ? [Schwartz 2003]; 9-cis-violaxanthin + O2 -> ? [Schwartz 2003]
KM in Zea mays: 0.008 mM for 9-cis-8'R-luteoxanthin [Schwartz 2003]; 0.015 mM for 9-cis-8'S-luteoxanthin [Schwartz 2003]; 0.02 mM for 9-cis-antheraxanthin [Schwartz 2003]; 0.027 mM for 9'-cis-neoxanthin [Schwartz 2003]; 0.058 mM for 9-cis-violaxanthin [Schwartz 2003]
Localisation in Zea mays: chloroplast (VP14 is imported into chloroplast with cleavage of a short stroma-targeting domain. Mature VP14 exists in two forms, one which is soluble in stroma and the other bound to thylakoid) [Tan 2001]
Source tissue in Zea mays: embryo [Tan 1997]; leaf (strongly induced by water stress) [Tan 1997]; root [Tan 1997]
Post-translational modification in Zea mays: proteolytic modification (VP14 is imported into chloroplast with cleavage of a short stroma-targeting domain. Mature VP14 exists in two forms, one of which is soluble in stroma and the other bound to thylakoid) [Tan 2001]
Names used in Zea mays: VP14 [Schwartz 2003, Tan 1997, Schwartz 1997]; VP14 epoxy-carotenoid dioxygenase [Tan 2001]; AtNCED3 [Schwartz 1997]; NCED [Schwartz 1997, Guerrini 2005]; nine-cis-epoxycarotenoid dioxygenase [Schwartz 1997]; PvNCED1 [Schwartz 1997]; VP14 protein [Schwartz 1997]; 9-cis epoxycarotenoid dioxygenase [Guerrini 2005]

Protein in Arachis hypogaea: peanut [Wan 2006]; NCED1 (Q70KY0) [Wan 2005, Liang 2009]; a drought-tolerant peanut cultivar Yueyou 7, and tolerant cultivar Shanyou 523, gene AhNCED1; gene AhNCED1 [Hu 2013]
Substrates and products in Arachis hypogaea: 9'-cis-neoxanthin + O2 -> 2-cis,4-trans-xanthoxin + (3S,5R,6R)-5,6-dihydroxy-6,7-didehydro-5,6-dihydro-12'-apo-beta-caroten-12'-al [Wan 2006, Wan 2005]; 9-cis-violaxanthin + O2 -> 2-cis,4-trans-xanthoxin + (3S,5R,6S)-5,6-epoxy-3-hydroxy-5,6-dihydro-12'-apo-beta-caroten-12'-al [Wan 2006, Wan 2005]
Function in Arachis hypogaea: metabolism (9-cis-epoxycarotenoid dioxygenase is the rate-limiting enzyme in the abscisic acid biosynthetic pathway) [Hu 2013]
Expression in Arachis hypogaea: up-regulated (elevated transient expression of AhNCED1, increased AhNCED1 mRNA and protein levels, and increased abscisic acid content are detected in the vascular cambium of a drought-tolerant peanut cultivar (Yueyou 7) under a water stress treatment. Synthesis of abscisic acid and AhNCED1 in the leaves of cultivar Yueyou 7 takes place more quickly than in the control cultivar Shanyou 523) [Hu 2013]; up-regulated (elevated transient expression of AhNCED1, increased AhNCED1 mRNA and protein levels, and increased abscisic acid content are detected in the vascular cambium of a drought-tolerant peanut cultivar Yueyou 7 under a water stress treatment. Synthesis of abscisic acid and AhNCED1 in the leaves of cultivar Yueyou 7 takes place more quickly than in the control cultivar Shanyou 523) [Hu 2013]
Source tissue in Arachis hypogaea: plant [Wan 2006]; leaf [Wan 2005, Liang 2009]; stem [Wan 2005]; cotyledon [Liang 2009]; hypocotyl [Liang 2009]; radicle [Liang 2009]; seedling [Liang 2009]; leaf (faint AhNCED1 transcript bands are observed from turgid leaves of both peanut cultivars, AhNCED1 protein is accumulated in cultivar Yueyou 7 after 1 h, but not in cultivar Shanyou 523 until 7 h after stress treatment, overview) [Hu 2013]; leaf (faint AhNCED1 transcript bands are observed from turgid leaves of both peanut cultivars, AhNCED1 protein was accumulated in Yueyou 7 after 1 h, but not in Shanyou 523 until 7 h after stress treatment, overview) [Hu 2013]; enzyme tissue expression analysis, overview [Hu 2013]; vascular cambium [Hu 2013]
Variants in Arachis hypogaea: fusion gene of promoter gene of NCED1 and beta-glucuronidase, EC 3.2.1.31 [Liang 2009]
Molecular weight in Arachis hypogaea: 66860 Da (calculated from sequence of cDNA) [Wan 2005]
pI in Arachis hypogaea: 8.39 (calculated from amino acid sequence) [Wan 2005]
Cloning in Arachis hypogaea: expressed in Arabidopsis thaliana [Wan 2006]; expression in transgenic Arabidopsis [Liang 2009]; gene AhNCED1, expression analysis [Hu 2013]
Names used in Arachis hypogaea: NCED1 [Wan 2006, Liang 2009, Hu 2013]; NCED [Wan 2005, Liang 2009]; 9-cis-epoxycarotenoid dioxygenase [Liang 2009]; 9-cis-epoxycarotenoid dioxygenase1 [Hu 2013]

References:
[Schwartz 2003] Schwartz, S.H.; Tan, B.C.; McCarty, D.R.; Welch, W.; Zeevaart, J.A. Substrate specificity and kinetics for VP14, a carotenoid cleavage dioxygenase in the ABA biosynthetic pathway (2003), Biochim. Biophys. Acta, 1619, 9-14.
[Schwartz 2001] Schwartz, S.H.; Qin, X.; Zeevaart, J.A.D. Characterization of a novel carotenoid cleavage dioxygenase from plants (2001), J. Biol. Chem., 276, 25208-25211.
[Thompson 2000a] Thompson, A.J.; Jackson, A.C.; Symonds, R.C.; Mulholland, B.J.; Dadswell, A.R.; Blake, P.S.; Burbidge, A.; Taylor, I.B. Ectopic expression of a tomato 9-cis-epoxycarotenoid dioxygenase gene causes over-production of abscisic acid (2000), Plant J., 23, 363-374.
[Tan 2001] Tan, B.C.; Cline, K.; McCarty, D.R. Localization and targeting of the VP14 epoxy-carotenoid dioxygenase to chloroplast membranes (2001), Plant J., 27, 373-382.
[Thompson 2000b] Thompson, A.J.; Jackson, A.C.; Parker, R.A.; Morpeth, D.R.; Burbidge, A.; Taylor, I.B. Abscisic acid biosynthesis in tomato: regulation of zeaxanthin epoxidase and 9-cis-epoxycarotenoid dioxygenase mRNAs by light/dark cycles, water stress and abscisic acid (2000), Plant Mol. Biol., 42, 833-845.
[Ruggiero 2004] Ruggiero, B.; Koiwa, H.; Manabe, Y.; Quist, T.M.; Inan, G.; Saccardo, F.; Joly, R.J.; Hasegawa, P.M.; Bressan, R.A.; Maggio, A. Uncoupling the effects of abscisic acid on plant growth and water relations. Analysis of sto1/nced3, an abscisic acid-deficient but salt stress-tolerant mutant in Arabidopsis (2004), Plant Physiol., 136, 3134-3147.
[Tan 1997] Tan, B.C.; Schwartz, S.H.; Zeevaart, J.A.; McCarty, D.R. Genetic control of abscisic acid biosynthesis in maize (1997), Proc. Natl. Acad. Sci. USA, 94, 12235-12240.
[Schwartz 1997] Schwartz, S.H.; Tan, B.C.; Gage, D.A.; Zeevaart, J.A.; McCarty, D.R. Specific oxidative cleavage of carotenoids by VP14 of maize (1997), Science, 276, 1872-1874.
[Wan 2006] Wan, X.R.; Li, L. Regulation of ABA level and water-stress tolerance of Arabidopsis by ectopic expression of a peanut 9-cis-epoxycarotenoid dioxygenase gene (2006), Biochem. Biophys. Res. Commun., 347, 1030-1038.
[Wan 2005] Wan, X.; Li, L. Molecular cloning and characterization of a dehydration-inducible cDNA encoding a putative 9-cis-epoxycarotenoid dioxygenase in Arachis hygogaea L (2005), DNA Seq., 16, 217-223.
[Guerrini 2005] Guerrini, I.A.; Trigueiro, R.M.; Leite, R.M.; Wilcken, C.F.; Velini, E.D.; Mori, E.S.; Furtado, E.L.; Marino, C.L.; Maia, I.G. Eucalyptus ESTs involved in the production of 9-cis epoxycarotenoid dioxygenase, a regulatory enzyme of abscisic acid production (2005), Genet. Mol. Biol., 28, 640-643.
[Schmidt 2006] Schmidt, H.; Kurtzer, R.; Eisenreich, W.; Schwab, W. The carotenase AtCCD1 from Arabidopsis thaliana is a dioxygenase (2006), J. Biol. Chem., 281, 9845-9851.
[Lefebvre 2006] Lefebvre, V.; North, H.; Frey, A.; Sotta, B.; Seo, M.; Okamoto, M.; Nambara, E.; Marion-Poll, A. Functional analysis of Arabidopsis NCED6 and NCED9 genes indicates that ABA synthesized in the endosperm is involved in the induction of seed dormancy (2006), Plant J., 45, 309-319.
[Toh 2008] Toh, S.; Imamura, A.; Watanabe, A.; Nakabayashi, K.; Okamoto, M.; Jikumaru, Y.; Hanada, A.; Aso, Y.; Ishiyama, K.; Tamura, N.; Iuchi, S.; Kobayashi, M.; Yamaguchi, S.; Kamiya, Y.; Nambara, E.; Kawakami, N. High temperature-induced abscisic acid biosynthesis and its role in the inhibition of gibberellin action in Arabidopsis seeds (2008), Plant Physiol., 146, 1368-1385.
[Endo 2008] Endo, A.; Sawada, Y.; Takahashi, H.; Okamoto, M.; Ikegami, K.; Koiwai, H.; Seo, M.; Toyomasu, T.; Mitsuhashi, W.; Shinozaki, K.; Nakazono, M.; Kamiya, Y.; Koshiba, T.; Nambara, E. Drought induction of Arabidopsis 9-cis-epoxycarotenoid dioxygenase occurs in vascular parenchyma cells (2008), Plant Physiol., 147, 1984-1993.
[Boyd 2009] Boyd, J.; Gai, Y.; Nelson, K.M.; Lukiwski, E.; Talbot, J.; Loewen, M.K.; Owen, S.; Zaharia, L.I.; Cutler, A.J.; Abrams, S.R.; Loewen, M.C. Sesquiterpene-like inhibitors of a 9-cis-epoxycarotenoid dioxygenase regulating abscisic acid biosynthesis in higher plants (2009), Bioorg. Med. Chem., 17, 2902-2912.
[Liang 2009] Liang, J.; Yang, L.; Chen, X.; Li, L.; Guo, D.; Li, H.; Zhang, B. Cloning and characterization of the promoter of the 9-cis-epoxycarotenoid dioxygenase gene in Arachis hypogaea L (2009), Biosci. Biotechnol. Biochem., 73, 2103-2106.
[Cheng 2009] Cheng, W.H.; Chiang, M.H.; Hwang, S.G.; Lin, P.C. Antagonism between abscisic acid and ethylene in Arabidopsis acts in parallel with the reciprocal regulation of their metabolism and signaling pathways (2009), Plant Mol. Biol., 71, 61-80.
[Floss 2009] Floss, D.S.; Walter, M.H. Role of carotenoid cleavage dioxygenase 1 (CCD1) in apocarotenoid biogenesis revisited (2009), Plant Signal. Behav., 4, 172-175.
[Zhang 2009b] Zhang, M.; Yuan, B.; Leng, P. Cloning of 9-cis-epoxycarotenoid dioxygenase (NCED) gene and the role of ABA on fruit ripening (2009), Plant Signal. Behav., 4, 460-463.
[Woo 2011] Woo, D.H.; Park, H.Y.; Kang, I.S.; Lee, S.Y.; Moon, B.Y.; Lee, C.B.; Moon, Y.H. Arabidopsis lenc1 mutant displays reduced ABA accumulation by low AtNCED3 expression under osmotic stress (2011), J. Plant Physiol., 168, 140-147.
[Hu 2013] Hu, B.; Hong, L.; Liu, X.; Xiao, S.; Lv, Y.; Li, L. The higher expression and distribution of 9-cis-epoxycarotenoid dioxygenase1 (AhNCED1) from Arachis hyopgaea L. contribute to tolerance to water stress in a drought-tolerant cultivar (2013), Acta Physiol. Plant., 35, 1667-1674.
[Sun 2012] Sun, L.; Sun, Y.; Zhang, M.; Wang, L.; Ren, J.; Cui, M.; Wang, Y.; Ji, K.; Li, P.; Li, Q.; Chen, P.; Dai, S.; Duan, C.; Wu, Y.; Leng, P. Suppression of 9-cis-epoxycarotenoid dioxygenase, which encodes a key enzyme in abscisic acid biosynthesis, alters fruit texture in transgenic tomato (2012), Plant Physiol., 158, 283-298.
[Martinez-Andujar 2011] Martinez-Andujar, C.; Ordiz, M.I.; Huang, Z.; Nonogaki, M.; Beachy, R.N.; Nonogaki, H. Induction of 9-cis-epoxycarotenoid dioxygenase in Arabidopsis thaliana seeds enhances seed dormancy (2011), Proc. Natl. Acad. Sci. USA, 108, 17225-17229.
[Zhang 2014a] Zhang, S.; Song, G.; Li, Y.; Gao, J.; Liu, J.; Fan, Q.; Huang, C.; Sui, X.; Chu, X.; Guo, D.; Li, G. Cloning of 9-cis-epoxycarotenoid dioxygenase gene (TaNCED1) from wheat and its heterologous expression in tobacco (2014), Biol. Plant., 58, 89-98 .
[Son 2016] Son, S.; Chitnis, V.R.; Liu, A.; Gao, F.; Nguyen, T.N.; Ayele, B.T. Abscisic acid metabolic genes of wheat (Triticum aestivum L.) identification and insights into their functionality in seed dormancy and dehydration tolerance (2016), Planta, 244, 429-447 .
[Awan 2017] Awan, S.Z.; Chandler, J.O.; Harrison, P.J.; Sergeant, M.J.; Bugg, T.D.; Thompson, A.J. Promotion of germination using hydroxamic acid inhibitors of 9-cis-epoxycarotenoid dioxygenase (2017), Front. Plant Sci., 8, 357 .
[Martinez-Andujar 2020] Martinez-Andujar, C.; Martinez-Perez, A.; Ferrandez-Ayela, A.; Albacete, A.; Martinez-Melgarejo, P.A.; Dodd, I.C.; Thompson, A.J.; Perez-Perez, J.M.; Perez-Alfocea, F. Impact of overexpression of 9-cis-epoxycarotenoid dioxygenase on growth and gene expression under salinity stress (2020), Plant Sci., 295, 110268 .